Mir669a-3 (MGI:MGI:3629609)
GO-CAM causal activity model. Organism: Mus musculus.

Annotated activities:
- Mir669a-3 acts causally upstream of or within regulation of gene expression [direct assay: PMID 20708584]
- Mir669a-3 acts causally upstream of or within negative regulation of skeletal muscle cell differentiation [direct assay: PMID 21708977]